Reaction: L-Histidine <-> CO2 + Histamine (SABIO-RK)

Clostridium perfringens: histidine decarboxylase (EC 4.1.1.22), hdc (Q0TU55). Source: Site-directed alteration of the active-site residues of histidine decarboxylase from Clostridium perfringens (PMID 2261482).
  - L-Histidine => Histamine + CO2; cofactor Pyruvate; recombinant; pH 4.5; kcat/Km(L-Histidine) 8.68e+04 M^-1 s^-1, Km(L-Histidine) 0.0002 M, Vmax 0.0004167 mol s^-1 g^-1
  - L-Histidine => Histamine + CO2; cofactor Pyruvate
  - L-Histidine => CO2 + Histamine; cofactor Pyruvate
Clostridium perfringens: histidine decarboxylase (EC 4.1.1.22), hdc (Q0TU55). Source: Pyruvoyl-dependent histidine decarboxylases from Clostridium perfringens and Lactobacillus buchneri. Comparative structures and properties (PMID 6294108).
  - L-Histidine => CO2 + Histamine; rate law Michaelis-Menten; pH 4.5, 37 °C; Km(L-Histidine) 0.0003 M, Vmax 0.0001167 mol s^-1 g^-1
  - L-Histidine => CO2 + Histamine; rate law Competitive product inhibition; pH 4.5, 37 °C; Ki(Histamine) 0.005 M
Homo sapiens: histidine decarboxylase (EC 4.1.1.22), HDC (P19113). Source: Structural study reveals that Ser-354 determines substrate specificity on human histidine decarboxylase (PMID 22767596).
  - L-Histidine => CO2 + Histamine; cofactor Pyridoxal phosphate
  - L-Histidine => Histamine + CO2; cofactor Pyridoxal phosphate
  values for mutant C-terminal truncated (2-477), pH 6.8, 37.0 °C: Km(L-Histidine) 0.0001 M, kcat(L-Histidine) 1.73 s^-1, kcat/Km(L-Histidine) 1.73e+04 M^-1 s^-1
  values for mutant C180S/C418S C-terminal truncated (2-477), pH 6.8, 37.0 °C: Km(L-Histidine) 9e-05 M, kcat(L-Histidine) 1.87 s^-1, kcat/Km(L-Histidine) 2.08e+04 M^-1 s^-1
  values for mutant S354G C-terminal truncated (2-477), pH 6.8, 37.0 °C: Km(L-Histidine) 0.00145 M, kcat(L-Histidine) 2.01 s^-1, kcat/Km(L-Histidine) 1400 M^-1 s^-1
Lactobacillus buchneri: histidine decarboxylase (EC 4.1.1.22), P04193. Source: Pyruvoyl-dependent histidine decarboxylases. Preparation and amino acid sequences of the beta chains of histidine decarboxylase from Clostridium perfringens and Lactobacillus buchneri (PMID 2857718).
  - L-Histidine => Histamine + CO2; rate law Michaelis-Menten; pH 5; Km(L-Histidine) 0.0006 M, Vmax 0.00115 mol s^-1 g^-1
Lactobacillus sp.: histidine decarboxylase (EC 4.1.1.22), hdcA (P00862). Source: Site-directed alteration of Glu197 and Glu66 in a pyruvoyl-dependent histidine decarboxylase (PMID 2813341).
  - L-Histidine => CO2 + Histamine; rate law Michaelis-Menten; recombinant; pH 4.8, 37 °C; Km(L-Histidine) 0.0004 M, kcat 46.67 s^-1, concentration(L-Histidine) 0.001 to 0.1 M, concentration(unknown compound) 8.8e-09 M
  - L-Histidine => CO2 + Histamine
  - L-Histidine => Histamine + CO2
  - L-Histidine => CO2 + Histamine; rate law Hill Cooperativity; recombinant; pH 7.6, 37 °C; concentration(unknown compound) 8.8e-09 M, concentration(L-Histidine) 0.001 to 0.1 M, Hill coefficient(L-Histidine) 2
Lactobacillus sp.: histidine decarboxylase (EC 4.1.1.22), hdcA (P00862). Source: Site-directed alteration of serine 82 causes nonproductive chain cleavage in prohistidine decarboxylase (PMID 3134351).
  - L-Histidine => CO2 + Histamine; rate law Michaelis-Menten; recombinant; pH 4.8, 37 °C; Km(L-Histidine) 0.0004 M, kcat 46.67 s^-1, Vmax 0.001367 mol s^-1 g^-1
  - L-Histidine => Histamine + CO2
  - L-Histidine => CO2 + Histamine
Lactobacillus sp.: histidine decarboxylase (EC 4.1.1.22), hdcA (P00862). Source: Expression and characterization of Lactobacillus 30a histidine decarboxylase in Escherichia coli (PMID 3334096).
  - L-Histidine => CO2 + Histamine; rate law Michaelis-Menten; recombinant; pH 4.8, 37 °C; Km(L-Histidine) 0.0004 M, kcat 46.67 s^-1, Vmax 0.001367 mol s^-1 g^-1, concentration(unknown compound) 8.8e-09 M, concentration(L-Histidine) 5e-05 to 0.0051 M
  - L-Histidine => CO2 + Histamine
Lactobacillus sp. (strain 30a): histidine decarboxylase (EC 4.1.1.22). Source: Histidine decarboxylase of Lactobacillus 30a. VI. Mechanism of action and kinetic properties (PMID 5436139).
  - L-Histidine => Histamine + CO2; rate law Michaelis-Menten; pH 4.8, 37 °C; Vmax 0.001333 mol s^-1 g^-1, concentration(L-Histidine) 0 ± 0.004 M, concentration(unknown compound) 0.00134 mg/ml, Km(L-Histidine) 0.00036 M
  - L-Histidine => CO2 + Histamine; rate law Competitive product inhibition; pH 4.8, 37 °C; Ki(Histamine) 0.011 M
  - L-Histidine => CO2 + Histamine
Morganella morganii: histidine decarboxylase (EC 4.1.1.22).
  - L-Histidine => CO2 + Histamine; pH 6.5, 37 °C; Km(L-Histidine) 0.00134 M, Vmax 0.001495 mol s^-1 g^-1
Morganella morganii: histidine decarboxylase (EC 4.1.1.22), hdc (P05034). Source: Purification and properties of a pyridoxal 5'-phosphate-dependent histidine decarboxylase from Morganella morganii AM-15 (PMID 3997848).
  - L-Histidine => Histamine + CO2; pH 6.5, 37 °C; Km(L-Histidine) 0.00127 M, Vmax 0.001658 mol s^-1 g^-1
  - L-Histidine => CO2 + Histamine; pH 6.5, 37 °C; Vmax 0.001272 mol s^-1 g^-1, Km(L-Histidine) 0.00141 M
  - L-Histidine => CO2 + Histamine; pH 6.5, 37 °C; Km(L-Histidine) 0.0015 M, Vmax 0.001167 mol s^-1 g^-1
  - L-Histidine => CO2 + Histamine; pH 6.5, 37 °C; Km(L-Histidine) 0.00209 M, Vmax 0.001013 mol s^-1 g^-1
  - L-Histidine => Histamine + CO2; pH 6.5, 37 °C; Km(L-Histidine) 0.0025 M, Vmax 0.0008217 mol s^-1 g^-1
  - L-Histidine => Histamine + CO2; pH 6.5, 37 °C; Km(L-Histidine) 0.00226 M, Vmax 0.0009983 mol s^-1 g^-1
  - L-Histidine => CO2 + Histamine; pH 6.5, 37 °C; Vmax 0.00091 mol s^-1 g^-1, Km(L-Histidine) 0.00341 M
  - L-Histidine => CO2 + Histamine
  - L-Histidine => Histamine + CO2; pH 6.5, 37 °C; Km(L-Histidine) 0.0012 M
  - L-Histidine => Histamine + CO2; inhibited by 2-Hydrazino-3-(4-imidazolyl)-propionic acid; rate law Competitive inhibition; pH 6.5, 37 °C; concentration(L-Histidine) 0.005 M, Ki(2-Hydrazino-3-(4-imidazolyl)-propionic acid) 2e-06 M, concentration(2-Hydrazino-3-(4-imidazolyl)-propionic acid) 0.0005 M, concentration(unknown compound) 0.001 mg/ml
  - L-Histidine => Histamine + CO2; inhibited by 1,4-Dithiothreitol; rate law Mixed inhibition; pH 6.5, 37 °C; concentration(1,4-Dithiothreitol) 5e-05 to 0.002 M, concentration(unknown compound) 0.005 mg/ml, concentration(L-Histidine) 0.00125 to 0.01 M, Kd(1,4-Dithiothreitol) 0.00015 M, Ki(1,4-Dithiothreitol) 0.0006 M
  - L-Histidine => CO2 + Histamine; inhibited by Thioglycerol; rate law Mixed inhibition; pH 6.5, 37 °C; Ki(Thioglycerol) 0.0077 M, concentration(L-Histidine) 0.00125 to 0.01 M, concentration(unknown compound) 0.005 mg/ml, Kd(Thioglycerol) 0.00186 M
  - L-Histidine => CO2 + Histamine; inhibited by 2-Mercaptoethanol; rate law Mixed inhibition; pH 6.5, 37 °C; concentration(L-Histidine) 0.00125 to 0.01 M, Ki(2-Mercaptoethanol) 0.031 M, concentration(unknown compound) 0.005 mg/ml, Kd(2-Mercaptoethanol) 0.007 M
  - L-Histidine => CO2 + Histamine; inhibited by Dithioerythritol
  - L-Histidine => Histamine + CO2; inhibited by Thioglycolate
  - L-Histidine => Histamine + CO2; inhibited by Thiolactate
  - L-Histidine => Histamine + CO2; inhibited by Thiomalate
  - L-Histidine => Histamine + CO2; inhibited by 3-Mercaptopropionate
  - L-Histidine => CO2 + Histamine; inhibited by N-Acetyl-L-cysteine
  - L-Histidine => CO2 + Histamine; inhibited by S-alpha-Fluoromethylhistidine; rate law Irreversible inactivation; pH 6.5, 37 °C; concentration(S-alpha-Fluoromethylhistidine) 0.0005 M, Ki(S-alpha-Fluoromethylhistidine) 0.0001 M, concentration(L-Histidine) 0.005 M, concentration(unknown compound) 0.001 mg/ml
  - L-Histidine => Histamine + CO2; inhibited by L-Histidine ethylester; rate law Competitive inhibition; pH 6.5, 37 °C; concentration(L-Histidine ethylester) 0.02 M, concentration(unknown compound) 0.001 mg/ml, Ki(L-Histidine ethylester) 0.0005 M, concentration(L-Histidine) 0.005 M
  - L-Histidine => Histamine + CO2; inhibited by L-Histidine methylester; rate law Competitive inhibition; pH 6.5, 37 °C; Kd(L-Histidine methylester) 0.0004 M, Ki(L-Histidine methylester) 0.00065 M, concentration(unknown compound) 0.001 mg/ml, concentration(L-Histidine methylester) 0.02 M, concentration(L-Histidine) 0.005 M
  - L-Histidine => Histamine + CO2; inhibited by Carnosine; rate law Competitive inhibition; pH 6.5, 37 °C; concentration(Carnosine) 0.02 M, Ki(Carnosine) 0.0012 M, concentration(unknown compound) 0.001 mg/ml, concentration(L-Histidine) 0.005 M
  - L-Histidine => Histamine + CO2; inhibited by alpha-Methylhistidine; rate law Competitive inhibition; pH 6.5, 37 °C; Ki(alpha-Methylhistidine) 0.005 M, concentration(unknown compound) 0.001 mg/ml, concentration(L-Histidine) 0.005 M, concentration(alpha-Methylhistidine) 0.04 M
  - L-Histidine => Histamine + CO2; inhibited by N(pai)-Methyl-L-histidine; rate law Competitive inhibition; pH 6.5, 37 °C; Ki(N(pai)-Methyl-L-histidine) 0.003 M, concentration(L-Histidine) 0.005 M, concentration(N(pai)-Methyl-L-histidine) 0.02 M, concentration(unknown compound) 0.001 mg/ml
  - L-Histidine => Histamine + CO2; inhibited by beta-(2-Pyridyl)-alanine; rate law Competitive inhibition; pH 6.5, 37 °C; concentration(unknown compound) 0.001 mg/ml, concentration(beta-(2-Pyridyl)-alanine) 0.04 M, Ki(beta-(2-Pyridyl)-alanine) 0.006 M, concentration(L-Histidine) 0.005 M
  - L-Histidine => Histamine + CO2; inhibited by L-Histidine methylester, 1,4-Dithiothreitol
Mus musculus: histidine decarboxylase (EC 4.1.1.22), Hdc (P23738). Source: Purification and properties of L-histidine decarboxylase from mouse stomach (PMID 1540215).
  - L-Histidine => CO2 + Histamine; tissue stomach; cofactor Pyridoxal phosphate; rate law Michaelis-Menten; pH 6.8, 37 °C; Km(L-Histidine) 0.00029 M, Vmax 1.717e-05 mol s^-1 g^-1, concentration(Pyridoxal phosphate) 1e-05 M, concentration(L-Histidine) 0 to 0.0008 M
Mus musculus: histidine decarboxylase (EC 4.1.1.22), Hdc (P23738). Source: Purification and characterization of l-histidine decarboxylase from mouse mastocytoma P-815 cells (PMID 2118138).
  - L-Histidine => CO2 + Histamine; tissue P-815 cell; cofactor Pyridoxal phosphate; rate law Michaelis-Menten; pH 6.8, 37 °C; Vmax 1.767e-05 mol s^-1 g^-1, concentration(L-Histidine) 0 to 0.0008 M, concentration(Pyridoxal phosphate) 1e-05 M, Km(L-Histidine) 0.00026 M
Oenococcus oeni: histidine decarboxylase (EC 4.1.1.22), hdcA (O66000), hdcB (O66001), hdcA (O66000). Source: Histidine carboxylase of Leuconostoc oenos 9204: purification, kinetic properties, cloning and nucleotide sequence of the hdc gene (PMID 9633629).
  - L-Histidine => CO2 + Histamine; cofactor Pyridoxal phosphate; rate law Michaelis-Menten; pH 4.8, 37 °C; concentration(L-Histidine) 0 to 0.1 M, Km(L-Histidine) 0.00033 M, Vmax 0.0002967 mol s^-1 g^-1
  - L-Histidine => CO2 + Histamine; cofactor Pyridoxal phosphate; rate law Hill Cooperativity; pH 7.6, 37 °C; Hill coefficient(L-Histidine) 2, concentration(L-Histidine) 0 to 0.1 M
  - L-Histidine => CO2 + Histamine; cofactor Pyridoxal phosphate; rate law Competitive inhibition; pH 4.8, 37 °C; concentration(L-Histidine) 0 to 0.1 M, concentration(Histamine) 0 to 0.2 M, Ki(Histamine) 0.031 M
Rattus norvegicus: histidine decarboxylase (EC 4.1.1.22). Source: Histidine decarboxylase. Purification from fetal rat liver, immunologic properties, and histochemical localization in brain and stomach (PMID 6778871).
  - L-Histidine => CO2 + Histamine; tissue liver; cofactor Pyridoxal phosphate; pH 6.8; Km(Pyridoxal phosphate) 1e-07 M
  - L-Histidine => Histamine + CO2; tissue liver; cofactor Pyridoxal phosphate; pH 6; Km(L-Histidine) 0.001 M
  - L-Histidine => Histamine + CO2; tissue liver; cofactor Pyridoxal phosphate; pH 9; Km(L-Histidine) 1e-05 M
Rattus norvegicus: histidine decarboxylase (EC 4.1.1.22), Hdc (P16453). Source: Spectroscopic analysis of recombinant rat histidine decarboxylase (PMID 12204113).
  - L-Histidine => CO2 + Histamine; cofactor Pyridoxal phosphate; recombinant; pH 6.5, 37 °C; concentration(Pyridoxal phosphate) 5e-06 M, Km(L-Histidine) 0.0004 M, kcat 0.077 s^-1